# Zinc finger protein 224 (gene ZNF224, UniProt Q9NZL3, HMDBP10905, locus 19q13.2); also called BMZF-2, Bone marrow zinc finger 2, Zinc finger protein 233, Zinc finger protein 255, Zinc finger protein 27, Zinc finger protein KOX22

Organism: Homo sapiens
Location: Nucleus
General function: Involved in nucleic acid binding
Specific function: May be involved in transcriptional regulation as a transcriptional repressor
Domains: KRAB; (PF01352), zf-C2H2 (PF00096)

## Associated metabolites
Zinc

## Gene Ontology
Component: intracellular; cell part
Function: cation binding; nucleic acid binding; zinc ion binding; transition metal ion binding; binding; metal ion binding; ion binding
Process: biological regulation; regulation of biological process; regulation of metabolic process; regulation of macromolecule metabolic process; regulation of gene expression; regulation of transcription; regulation of transcription, dna-dependent

## References
PMID 15489334, PMID 15302935, PMID 15057824, PMID 10585455, PMID 2288909, PMID 12743021, PMID 12239212